Pathway figure: Genetic polymorphisms, their allele combinations and IFNB treatment response in Irish multiple sclerosis patients
Paper: Genetic polymorphisms, their allele combinations and IFN-β treatment response in Irish multiple sclerosis patients. Catherine O’Doherty, et al. Pharmacogenomics. ;10(7):1177-1186. PMC2727921, Figure 1
Possible Homo sapiens genes, matched automatically to the figure's text: EBI3, JAK2, TYK2, STAT1, STAT2, PRKCA, IRF9, CASP3, PNPT1, GBP1, CASP7, PIAS1, LEP, IL10RB, IL10RA, IL12RB1, IL23R, IL12RB2, IFNGR2, IFNGR1, IFNAR1

Caption: Signaling via the JAK-STAT pathway by IFN-β (IFNAR2, JAK1, TYK2, PRKCA and PIAS1) [,,] causes upregulation (GBP1, PRKR, PNPT1, IL10) [,,,,] or downregulation (DUSP1 and LEP) [,,] of various genes. Also indicated are proinflammatory molecules and their receptors involved in the pathogenesis of multiple sclerosis, which may be indirectly affected by IFN-β treatment and that use JAK1, JAK2 and TYK2. [,]. Other genes highlighted in the analysis include those encoding IL10RB (part of the IL10 receptor complex []) and proteins involved in apoptosis such as CASP3 [,,] and CASP7 []. ISRE: Interferon stimulated response element.
